Complex: Profilin 1 complex
Species: Mus musculus
Database: CORUM
Functions: protein complex assembly; endocytosis; actin cytoskeleton organization
Purification: mass spectrometry studies of complexes;  affinity chromatography technologies
Reference: PMID 9463375

Subunits (6):
- Pfn1 (profilin 1): Profilin-1 
- Cltc (clathrin heavy chain): Clathrin heavy chain 1
- Hspa8 (heat shock protein family A (Hsp70) member 8): Heat shock cognate 71 kDa protein
- Tubb2b (tubulin, beta 2B class IIB): Tubulin beta-2B chain
- Vcp (valosin containing protein): Transitional endoplasmic reticulum ATPase
- Actg1 (actin, gamma, cytoplasmic 1): Actin, cytoplasmic 2
